estradiol-bovine serum albumin
Homo sapiens, Comparative Toxicogenomics Database, MeSH C043090

Estradiol-bovine serum albumin results in increased activity of protein:
- KCNMA1 (PMID 18068743)

Estradiol-bovine serum albumin results in increased expression of protein:
- RACK1 (PMID 32328699)

Interactions in context:
- iberiotoxin inhibits the reaction [estradiol-bovine serum albumin results in increased activity of KCNMA1 protein] (PMID 18068743)
- Tetraethylammonium inhibits the reaction [estradiol-bovine serum albumin results in increased activity of KCNMA1 protein] (PMID 18068743)
